Peptidoglycan biosynthesis in Jannaschia sp. (strain CCS1)

Class: Cell wall biogenesis

Member: D-alanine--D-alanine ligase, gene ddl (Jann_2753), UniProt Q28NP2, EC 6.3.2.4
  2 D-alanine + ATP = D-alanyl-D-alanine + ADP + phosphate + H(+) [RHEA:11224]
  Cofactors: Mg(2+), Mn(2+)
  Location: Cytoplasm
  Evidence for the pathway: by sequence model
Member: Phospho-N-acetylmuramoyl-pentapeptide-transferase, gene mraY (Jann_2764), UniProt Q28NN1, EC 2.7.8.13
  UDP-N-acetyl-alpha-D-muramoyl-L-alanyl-gamma-D-glutamyl-meso-2,6-diaminopimeloyl-D-alanyl-D-alanine + di-trans,octa-cis-undecaprenyl phosphate = di-trans,octa-cis-undecaprenyl diphospho-N-acetyl-alpha-D-muramoyl-L-alanyl-D-glutamyl-meso-2,6-diaminopimeloyl-D-alanyl-D-alanine + UMP [RHEA:28386]
  Cofactors: Mg(2+)
  Location: Cell inner membrane; Multi-pass membrane protein
  Evidence for the pathway: by sequence model
Member: Biosynthetic peptidoglycan transglycosylase, gene mtgA (Jann_0276), UniProt Q28VR9, EC 2.4.99.28
  [GlcNAc-(1->4)-Mur2Ac(oyl-L-Ala-gamma-D-Glu-L-Lys-D-Ala-D-Ala)](n)-di-trans,octa-cis-undecaprenyl diphosphate + beta-D-GlcNAc-(1->4)-Mur2Ac(oyl-L-Ala-gamma-D-Glu-L-Lys-D-Ala-D-Ala)-di-trans,octa-cis-undecaprenyl diphosphate = [GlcNAc-(1->4)-Mur2Ac(oyl-L-Ala-gamma-D-Glu-L-Lys-D-Ala-D-Ala)](n+1)-di-trans,octa-cis-undecaprenyl diphosphate + di-trans,octa-cis-undecaprenyl diphosphate + H(+) [RHEA:23708]
  Location: Cell inner membrane; Single-pass membrane protein
  Evidence for the pathway: by sequence model
Member: UDP-N-acetylglucosamine 1-carboxyvinyltransferase, gene murA (Jann_2886), UniProt Q28NA9, EC 2.5.1.7
  phosphoenolpyruvate + UDP-N-acetyl-alpha-D-glucosamine = UDP-N-acetyl-3-O-(1-carboxyvinyl)-alpha-D-glucosamine + phosphate [RHEA:18681]
  Location: Cytoplasm
  Function: Cell wall formation. Adds enolpyruvyl to UDP-N-acetylglucosamine.
  Evidence for the pathway: by sequence model
Member: UDP-N-acetylenolpyruvoylglucosamine reductase, gene murB (Jann_2754), UniProt Q28NP1, EC 1.3.1.98
  UDP-N-acetyl-alpha-D-muramate + NADP(+) = UDP-N-acetyl-3-O-(1-carboxyvinyl)-alpha-D-glucosamine + NADPH + H(+) [RHEA:12248]
  Cofactors: FAD
  Location: Cytoplasm
  Function: Cell wall formation.
  Evidence for the pathway: by sequence model
Member: UDP-N-acetylmuramate--L-alanine ligase, gene murC (Jann_2759), UniProt Q28NN6, EC 6.3.2.8
  UDP-N-acetyl-alpha-D-muramate + L-alanine + ATP = UDP-N-acetyl-alpha-D-muramoyl-L-alanine + ADP + phosphate + H(+) [RHEA:23372]
  Location: Cytoplasm
  Evidence for the pathway: by sequence model
Member: UDP-N-acetylmuramoylalanine--D-glutamate ligase, gene murD (Jann_2763), UniProt Q28NN2, EC 6.3.2.9
  UDP-N-acetyl-alpha-D-muramoyl-L-alanine + D-glutamate + ATP = UDP-N-acetyl-alpha-D-muramoyl-L-alanyl-D-glutamate + ADP + phosphate + H(+) [RHEA:16429]
  Location: Cytoplasm
  Function: Cell wall formation. Catalyzes the addition of glutamate to the nucleotide precursor UDP-N-acetylmuramoyl-L-alanine (UMA).
  Evidence for the pathway: by sequence model
Member: UDP-N-acetylglucosamine--N-acetylmuramyl-(pentapeptide) pyrophosphoryl-undecaprenol N-acetylglucosamine transferase, gene murG (Jann_2760), UniProt Q28NN5, EC 2.4.1.227
  di-trans,octa-cis-undecaprenyl diphospho-N-acetyl-alpha-D-muramoyl-L-alanyl-D-glutamyl-meso-2,6-diaminopimeloyl-D-alanyl-D-alanine + UDP-N-acetyl-alpha-D-glucosamine = di-trans,octa-cis-undecaprenyl diphospho-[N-acetyl-alpha-D-glucosaminyl-(1->4)]-N-acetyl-alpha-D-muramoyl-L-alanyl-D-glutamyl-meso-2,6-diaminopimeloyl-D-alanyl-D-alanine + UDP + H(+) [RHEA:31227]
  Location: Cell inner membrane; Peripheral membrane protein; Cytoplasmic side
  Function: Cell wall formation. Catalyzes the transfer of a GlcNAc subunit on undecaprenyl-pyrophosphoryl-MurNAc-pentapeptide (lipid intermediate I) to form undecaprenyl-pyrophosphoryl-MurNAc-(pentapeptide)GlcNAc (lipid intermediate II).
  Evidence for the pathway: by sequence model
Member: Glutamate racemase, gene murI (Jann_2338), UniProt Q28PV7, EC 5.1.1.3
  L-glutamate = D-glutamate [RHEA:12813]
  Function: Provides the (R)-glutamate required for cell wall biosynthesis.
  Evidence for the pathway: by sequence model
